Organism: Corynebacterium diphtheriae (strain ATCC 700971 / NCTC 13129 / Biotype gravis)

Member: Cobyric acid synthase, gene cobQ (DIP1495), UniProt Q6NGL6
  Function: Catalyzes amidations at positions B, D, E, and G on adenosylcobyrinic A,C-diamide. NH(2) groups are provided by glutamine, and one molecule of ATP is hydrogenolyzed for each amidation.
  Evidence for the pathway: by sequence model

Sub-pathway: adenosylcobalamin from cob(II)yrinate a,c-diamide
Step 7 of 7: Adenosylcobinamide-GDP ribazoletransferase, gene cobS (DIP1635), UniProt Q6NG92, EC 2.7.8.26
  alpha-ribazole + adenosylcob(III)inamide-GDP = adenosylcob(III)alamin + GMP + H(+) [RHEA:16049]
  alpha-ribazole 5'-phosphate + adenosylcob(III)inamide-GDP = adenosylcob(III)alamin 5'-phosphate + GMP + H(+) [RHEA:23560]
  Cofactors: Mg(2+)
  Location: Cell membrane; Multi-pass membrane protein
  Function: Joins adenosylcobinamide-GDP and alpha-ribazole to generate adenosylcobalamin (Ado-cobalamin). Also synthesizes adenosylcobalamin 5'-phosphate from adenosylcobinamide-GDP and alpha-ribazole 5'-phosphate.
  Evidence for the pathway: by sequence model

Pathway: adenosylcobalamin biosynthesis (cofactor biosynthesis) in Corynebacterium diphtheriae (strain ATCC 700971 / NCTC 13129 / Biotype gravis).
